Reaction class: C2x-C8y:*-O1a:C2x+C5x-C8x+C8y; C5x-C8y:*-*:C2x+C8y+O5x-C8x+C8y+O1a; C5x-C8y:*-*:C2x+C8y+O5x-C8y+C8y+O1a
KEGG reaction class RC03454 (atom-type changes at the reaction centre, the different atoms and the matched atoms)

[Substrate-product pairs]
* Juglone / Naphthalene-1,2,4,8-tetrol

[Reactions]
* Juglone + H2O <=> Naphthalene-1,2,4,8-tetrol (R11495)
